SLX4-TERF2 complex
Organism: Homo sapiens
Complex Portal accession: CPX-484
Also called: SLX4-TRF2 complex
Assembly: Heterotetramer

Role in maintaining an average equilibrium telomere length thus preventing telomere overlengthening. TRF2 binds to telomeric DNA and functions as a measuring device to assess telomere length. Longer telomeres are bound by larger amount of TRF2, which subsequently recruits more SLX4 to telomeres. The double-layered SLX4-TRF2 platform then assembles a nuclease toolkit at telomeres for homologous-recombination-mediated telomere recombination, including telomere sister chromatid exchange and resolution of the t-loop formed by the 3-prime single-stranded overhang, base-pairing with the C-strand of the duplex region of telomeric DNAs.

Properties: TRF2 recognizes a unique HxLxP motif (x: any amino acid) on SLX4 via the peptide-binding site in its TRFH domain. Buried surface area: 5000 A^2.

Gene Ontology: chromosome, telomeric region (GO:0000781); molecular adaptor activity (GO:0060090); positive regulation of telomere maintenance (GO:0032206); telomeric DNA binding (GO:0042162)

Components:
TERF2 (Telomeric repeat-binding factor 2, UniProt Q15554), 2 copies
SLX4 (Structure-specific endonuclease subunit SLX4, UniProt Q8IY92), 2 copies

PDB structures: 4m7c
Evidence: physical interaction evidence used in manual assertion (ECO:0000353); intact:EBI-2408102
References: PMID 26774283, PMID 24012755